ZIK1 (zinc finger protein interacting with K protein 1 homolog (mouse))
Signalling relations curated in SPIKE. Organism: Homo sapiens.

- Interacts with: HNRNPK [PMID 8910362]